Proposed scheme for the protective effect of ZP2495 on cardiomyocyte
ZP2495 Protects against Myocardial Ischemia/Reperfusion Injury in Diabetic Mice through Improvement of Cardiac Metabolism and Mitochondrial Function: The Possible Involvement of AMPK-FoxO3a Signal Pathway. Shuang Li, et al. Oxid Med Cell Longev. 2018;2018:6451902. PMC5822888, F8

Proposed scheme for the protective effect of ZP2495 on cardiomyocyte. A summary of our current hypothesis about the mechanisms that the glucagon and GLP-1 dual-agonist (ZP2495) protects against myocardial I/R injury in db/db diabetic mice. The protective effects of ZP2495 may be associated with the activation of Akt/FoxO3 and AMPK/FoxO3a signaling pathways.

Automatic matches of the figure's words to Homo sapiens gene names (unchecked): AKT3, FOXO3, BCL2, AKT1, PRKAB2, PRKAG1, PRKAA1, PRKAA2, PRKAB1, AKT2, PRKAG2, PRKAG3, TFAM
